# PR:Q02099

Organism: Schizosaccharomyces pombe
Source: iPTMnet
Note: the organism is that of the substrates

Substrates (phosphorylation sites) (1):
- cds1 (replication checkpoint kinase cds1): T11 (PRO); T328 (PRO); PMID 15173168, 19357077
